Glycolysis
Parkinson's Disease Map. Organism: Homo sapiens.

Interactions:
- alpha-D-glucose 6-phosphate [astrocyte] => alpha-D-glucose [astrocyte] (catalysed by G6PC1 [astrocyte])
- alpha-D-glucose [astrocyte] + ATP [astrocyte] => alpha-D-glucose 6-phosphate [astrocyte] + ADP [astrocyte] (catalysed by GCK [astrocyte], HK1 [astrocyte])
- alpha-D-glucose [astrocyte] <=> beta-D-glucose [astrocyte] (catalysed by GALM [astrocyte])
- phosphoenolpyruvate [astrocyte] + ADP [astrocyte] => pyruvate [astrocyte] + ATP [astrocyte] (catalysed by PKLR [astrocyte])
- D-mannose [astrocyte] + ATP [astrocyte] => D-mannose 6-phosphate [astrocyte] + ADP [astrocyte] (catalysed by hexokinase [astrocyte], mannokinase [astrocyte])
- beta-D-fructofuranose 6-phosphate [astrocyte] + ATP [astrocyte] => beta-D-fructofuranose 1,6-bisphosphate [astrocyte] + ADP [astrocyte] (catalysed by PFKL [astrocyte], PFKM [astrocyte], PFKP [astrocyte])
- beta-D-glucose [astrocyte] + ATP [astrocyte] => beta-D-glucose 6-phosphate [astrocyte] + ADP [astrocyte] (catalysed by HK1 [astrocyte], GCK [astrocyte])
- D-mannose 6-phosphate [astrocyte] <=> beta-D-fructofuranose 6-phosphate [astrocyte] (catalysed by mannose-6-phosphate isomerase [astrocyte])
- beta-D-fructofuranose 1,6-bisphosphate [astrocyte] => beta-D-fructofuranose 6-phosphate [astrocyte] (catalysed by FBP1 [astrocyte])
- beta-D-fructofuranose 1,6-bisphosphate [astrocyte] <=> D-glyceraldehyde 3-phosphate [astrocyte] + glycerone phosphate [astrocyte] (catalysed by ALDOA [astrocyte])
- D-glyceraldehyde 3-phosphate [astrocyte] <=> glycerone phosphate [astrocyte] (catalysed by TPI1 [astrocyte])
- D-glyceraldehyde 3-phosphate [astrocyte] + NAD(+) [astrocyte] => 3-phospho-D-glyceroyl dihydrogen phosphate [astrocyte] + NADH [astrocyte] (catalysed by GAPDH [astrocyte])
- NADH [astrocyte] + pyruvate [astrocyte] + H+ [astrocyte] => (S)-lactate [astrocyte] + NAD(+) [astrocyte] (catalysed by LDH [astrocyte]; PMID 23416042)
- 3-phospho-D-glyceroyl dihydrogen phosphate [astrocyte] + NAD(+) [astrocyte] => D-glyceraldehyde 3-phosphate [astrocyte] + NADH [astrocyte] (catalysed by GAPDH [astrocyte])
- (S)-lactate [astrocyte] => (S)-lactate (transport; catalysed by SLC16A1 [astrocyte], SLC16A4 [astrocyte]; PMID 24457173, 23416042)
- (S)-lactate [astrocyte] => propanoate metabolism [astrocyte]
- (S)-lactate => (S)-lactate [neuron] (transport; catalysed by SLC16A7 [neuron]; PMID 23416042)
- (S)-lactate [neuron] + NAD(+) [neuron] => NADH [neuron] + pyruvate [neuron] + H+ [neuron] (catalysed by lactate dehydrogenase complex (LDHB:LDHA) [neuron]; PMID 11276087, 3435492, 11377399)
- (S)-lactate [neuron] => propanoate metabolism [neuron]
- NADH [neuron] + pyruvate [neuron] + H+ [neuron] => (S)-lactate [neuron] + NAD(+) [neuron] (catalysed by lactate dehydrogenase complex (LDHB:LDHA) [neuron]; PMID 11276087, 3435492, 11377399)
- pyruvate [neuron] + H+ [neuron] => pyruvate [mitochodrial matrix] + H+ [mitochodrial matrix] (transport; catalysed by mitochondrial pyruvate carrier (MPC2:MPC1) [mitochodrial matrix]; PMID 11945601, 27928028)
- 3-phospho-D-glyceroyl dihydrogen phosphate [neuron] + NAD(+) [neuron] => D-glyceraldehyde 3-phosphate [neuron] + NADH [neuron] (catalysed by GAPDH [neuron])
- D-glyceraldehyde 3-phosphate [neuron] + NAD(+) [neuron] => 3-phospho-D-glyceroyl dihydrogen phosphate [neuron] + NADH [neuron] (catalysed by GAPDH [neuron])
- D-glyceraldehyde 3-phosphate [neuron] <=> glycerone phosphate [neuron] (catalysed by TPI1 [neuron])
- 3-phospho-D-glyceroyl dihydrogen phosphate [neuron] <=> 2,3-bisphospho-D-glyceric acid [neuron] (catalysed by BPGM [neuron])
- 2,3-bisphospho-D-glyceric acid [neuron] <=> 3-phosphonato-D-glycerate(3-) [neuron] + phosphate(3-) [neuron] (catalysed by BPGM [neuron])
- 3-phosphonato-D-glycerate(3-) [neuron] <=> 3-phospho-D-glyceroyl dihydrogen phosphate [neuron] (catalysed by PGK1 [neuron])
- pyruvate [mitochodrial matrix] activates TCA [mitochodrial matrix]
- 3-phospho-D-glyceroyl dihydrogen phosphate [astrocyte] <=> 2,3-bisphospho-D-glyceric acid [astrocyte] (catalysed by BPGM [astrocyte])
- 2,3-bisphospho-D-glyceric acid [astrocyte] <=> 3-phosphonato-D-glycerate(3-) [astrocyte] + phosphate(3-) [astrocyte] (catalysed by BPGM [astrocyte])
- 3-phosphonato-D-glycerate(3-) [astrocyte] <=> 3-phospho-D-glyceroyl dihydrogen phosphate [astrocyte] (catalysed by PGK1 [astrocyte])
- beta-D-glucose 6-phosphate [astrocyte] <=> beta-D-fructofuranose 6-phosphate [astrocyte] (catalysed by GPI [astrocyte])
- pyruvate [astrocyte] activates TCA [astrocyte] (PMID 23416042)
- alpha-D-glucose 6-phosphate [astrocyte] <=> beta-D-fructofuranose 6-phosphate [astrocyte] (catalysed by GPI [astrocyte])
- alpha-D-glucose 6-phosphate [astrocyte] <=> beta-D-glucose 6-phosphate [astrocyte] (catalysed by GPI [astrocyte])
- alpha-D-glucose 6-phosphate [neuron] => alpha-D-glucose [neuron] (catalysed by G6PC1 [neuron])
- alpha-D-glucose [neuron] + ATP [neuron] => alpha-D-glucose 6-phosphate [neuron] + ADP [neuron] (catalysed by GCK [neuron], HK1 [neuron])
- alpha-D-glucose [neuron] <=> beta-D-glucose [neuron] (catalysed by GALM [neuron])
- phosphoenolpyruvate [neuron] + ADP [neuron] => pyruvate [neuron] + ATP [neuron] (catalysed by PKLR [neuron])
- D-mannose [neuron] + ATP [neuron] => D-mannose 6-phosphate [neuron] + ADP [neuron] (catalysed by hexokinase [neuron], mannokinase [neuron])
- beta-D-fructofuranose 6-phosphate [neuron] + ATP [neuron] => beta-D-fructofuranose 1,6-bisphosphate [neuron] + ADP [neuron] (catalysed by PFKM [neuron])
- beta-D-glucose [neuron] + ATP [neuron] => beta-D-glucose 6-phosphate [neuron] + ADP [neuron] (catalysed by HK1 [neuron], GCK [neuron])
- D-mannose 6-phosphate [neuron] <=> beta-D-fructofuranose 6-phosphate [neuron] (catalysed by mannose-6-phosphate isomerase [neuron])
- beta-D-fructofuranose 6-phosphate [neuron] => Œ≤-D-Fructose-2,6-bisphosphate [neuron] (catalysed by PFKFB3 [neuron]; PMID 19448625, 23416042)
- Œ≤-D-Fructose-2,6-bisphosphate [neuron] inhibits FBP1 [neuron] (PMID 19448625)
- Œ≤-D-Fructose-2,6-bisphosphate [neuron] activates PFKM [neuron] (PMID 19448625, 23416042)
- beta-D-fructofuranose 1,6-bisphosphate [neuron] => beta-D-fructofuranose 6-phosphate [neuron] (catalysed by FBP1 [neuron])
- beta-D-fructofuranose 1,6-bisphosphate [neuron] <=> D-glyceraldehyde 3-phosphate [neuron] + glycerone phosphate [neuron] (catalysed by ALDOA [neuron])
- beta-D-glucose 6-phosphate [neuron] <=> beta-D-fructofuranose 6-phosphate [neuron] (catalysed by GPI [neuron])
- alpha-D-glucose 6-phosphate [neuron] <=> beta-D-fructofuranose 6-phosphate [neuron] (catalysed by GPI [neuron])
- alpha-D-glucose 6-phosphate [neuron] + NADP(+) [neuron] => 6-O-phosphono-D-glucono-1,5-lactone [neuron] + NADPH [neuron] (catalysed by G6PD [neuron]; PMID 20006513)
- alpha-D-glucose 6-phosphate [neuron] <=> beta-D-glucose 6-phosphate [neuron] (catalysed by GPI [neuron])
- NADPH [neuron] activates GSH/GSSG ratio (glutathione:glutathione disulfide) [neuron] (PMID 23416042)
- 6-O-phosphono-D-glucono-1,5-lactone [neuron] => 6-Phosphogluconate [neuron] (catalysed by PGLS [neuron]; PMID 20006513)
- 6-Phosphogluconate [neuron] + NADP(+) [neuron] => Ribulose-5-phosphate [neuron] + NADPH [neuron] (catalysed by PGD [neuron]; PMID 20006513)
- alpha-D-glucose 1-phosphate [astrocyte] <=> alpha-D-glucose 6-phosphate [astrocyte] (catalysed by PGM1 [astrocyte])
- alpha-D-glucose 1-phosphate [neuron] <=> alpha-D-glucose 6-phosphate [neuron] (catalysed by PGM1 [neuron])
- glucose [blood vessel] => glucose [astrocyte] (transport; catalysed by SLC2A1 [astrocyte]; PMID 24457173)
- glucose [astrocyte] => beta-D-glucose [astrocyte] (PMID 24457173)
- PFKFB3 [neuron] => (degraded) (catalysed by APC/C-CDH1 (APC/C:CDH1) {active} [neuron]; PMID 19448625)
- APC/C-CDH1 (APC/C:CDH1) {active} [neuron] => APC/C [neuron] + CDH1 [neuron] (dissociation; catalysed by CDK1 [neuron], CDK2 [neuron], CDK5:p25 (CDK5 {active}:CDK5R1 {p25}) [neuron]; PMID 18818692, 22836916)
- CCNB1 [neuron] activates regulation of cell cycle [neuron] (PMID 18818692, 22836916)
- CCNB1 [neuron] => (degraded) (catalysed by APC/C-CDH1 (APC/C:CDH1) {active} [neuron]; PMID 18818692, 22836916)
- SCF complex (SKP2) [neuron] => (degraded) (catalysed by APC/C-CDH1 (APC/C:CDH1) {active} [neuron]; PMID 22836916)
- CDKN1B [neuron] => (degraded) (catalysed by SCF complex (SKP2) [neuron]; PMID 22836916)
- CDKN1B [neuron] inhibits regulation of cell cycle [neuron] (PMID 22836916)
- 2-phosphonato-D-glycerate(3-) [neuron] <=> 3-phosphonato-D-glycerate(3-) [neuron] (catalysed by PGAM4 [neuron])
- 2-phosphonato-D-glycerate(3-) [astrocyte] <=> 3-phosphonato-D-glycerate(3-) [astrocyte] (catalysed by PGAM4 [astrocyte])
- 2-phosphonato-D-glycerate(3-) [neuron] <=> phosphoenolpyruvate [neuron] (catalysed by ENO1 [neuron])
- 2-phosphonato-D-glycerate(3-) [astrocyte] <=> phosphoenolpyruvate [astrocyte] (catalysed by ENO1 [astrocyte])

Genes: SKP2, CDH1, CDK5, CDK5R1, LDHB, LDHA, MPC2, MPC1, GAPDH, CDKN1B, HK1, TPI1, PGAM4, ALDOA, ENO1, G6PC1, SLC16A4, GPI, PKLR, PGK1, CCNB1, BPGM, PFKFB3, PFKL, SLC16A7, PFKM, SLC16A1, G6PD, CDK1, FBP1, PGLS, GALM, CDK2, PGM1, GCK, SLC2A1, PGD, PFKP

Small molecules and drugs: glutathione, glutathione disulfide, ATP, ADP, H+, glucose, beta-D-fructofuranose 6-phosphate, D-mannose, glycerone phosphate, NAD(+), phosphoenolpyruvate, 6-O-phosphono-D-glucono-1,5-lactone, alpha-D-glucose 1-phosphate, 2,3-bisphospho-D-glyceric acid, (S)-lactate, phosphate(3-), NADH, alpha-D-glucose 6-phosphate, alpha-D-glucose, beta-D-glucose, 3-phospho-D-glyceroyl dihydrogen phosphate, D-glyceraldehyde 3-phosphate, Ribulose-5-phosphate, 6-Phosphogluconate, D-mannose 6-phosphate, 2-phosphonato-D-glycerate(3-), beta-D-glucose 6-phosphate, 3-phosphonato-D-glycerate(3-), NADP(+), Œ≤-D-Fructose-2,6-bisphosphate, pyruvate, beta-D-fructofuranose 1,6-bisphosphate, NADPH

Outcomes and processes: propanoate metabolism, TCA, regulation of cell cycle